Reaction: 4-(methoxymethyl)phenol + O2 = 4-Methyl-4-hydroxybenzaldehyde + H2O2
Not balanced or not checked.
Compounds:
- 4-(methoxymethyl)phenol (MNXM166298; chebi:133885), C8H10O2, charge 0, SMILES COCC1=CC=C(O)C=C1
- O2 (MNXM735438; chebi:15379), O2, charge 0, SMILES O=O
- 4-Methyl-4-hydroxybenzaldehyde (MNXM166408; sabiorkM:23707)
- H2O2 (MNXM732620; chebi:16240), H2O2, charge 0, SMILES [H]OO[H]

The same reaction in each source database:
- SABIO-RK: O2 + 4-(Methoxymethyl)phenol = H2O2 + 4-Methyl-4-hydroxybenzaldehyde

Names: vanillyl-alcohol oxidase
EC numbers: 1.1.3.38 (vanillyl-alcohol oxidase)
Source identifiers: SABIO-RK 9664
MetaNetX MNXR133891
